Pathway figure: Obese WATME
Paper: Immunotherapy targeting the obese white adipose tissue microenvironment: Focus on non-communicable diseases. Lia Priscilla, et al. Bioact Mater. 2024 May;35(NA). PMC10884763, F2
Candidate Homo sapiens genes, from OCR of the figure and alias matching: IL6, IL1A, IL1B, TNF, CCL2, NAMPT, SPACA9, SPG21, RPS6KA3, CRLS1, NFKB1, IKBKB, CHUK, IKBKG, RELA, SYT1, GORASP1, WNK1, REL, CD40, ARHGEF7, ASCC1, H3P40, IKBKE, TBK1, IL18, ICAM1, ICAM2, ICAM3, ICAM4, ICAM5

Caption: Schematic illustration of obese WATME. Obesity induces cellular stress, leading to the secretion of pro-inflammatory factors by hypertrophic adipocytes. Prolonged cellular stress ultimately leads to the death of these cells, triggering the recruitment of immune cells surrounding the dead adipocytes, thereby resulting in the formation of crown-like structure (CLS). Moreover, the secretion of free fatty acids (FFA) and damage-associated molecular patterns (DAMPs) by these adipocytes initiate the activation of nuclear factor kappa B (NF-κB) signaling. The activation of the NF-κB downstream signaling pathway leads to the infiltration and stimulation of immune cells to secrete pro-inflammatory cytokines. These alterations in the cellular composition, secretory profile, and inflammatory state of WAT result in obese WATME
